Category: class a rhodopsin peptide neuropeptide y
Organism: Homo sapiens
Source: GPCRdb, functional category of intercellular communication
Parent category: receptor

Members (5):
1. NPY1R, NPY2R, NPY4R, NPY5R, NPY6R